Coro1c: innate immunity interactions
Curated in InnateDB. Organism: Mus musculus.

Eed physically associates with Coro1c (physical association). coimmunoprecipitation, stem cell, embryo, PMID 24457600